References for The SARS-CoV-2 ORF10 Viroporin (ORF10 Viroporin) Family (TC 1.A.128)

Toft-Bertelsen, T.L., M.G. Jeppesen, E. Tzortzini, K. Xue, K. Giller, S. Becker, A. Mujezinovic, B.H. Bentzen, L. B Andreas, A. Kolocouris, T.N. Kledal, and M.M. Rosenkilde. (2021). Amantadine has potential for the treatment of COVID-19 because it inhibits known and novel ion channels encoded by SARS-CoV-2. Commun Biol 4: 1347.